3 reactions in ModelSEED biochemistry, ordered through shared intermediates.

1. S-Adenosyl-L-methionine + Aminoethanol <=> S-Adenosyl-homocysteine + H+ + N-monomethylethanolamine
  RXN-5761.c, rxn24111; EC 2.1.1.-
2. S-Adenosyl-homocysteine + H+ + Choline => S-Adenosyl-L-methionine + N-dimethylethanolamine
  RXN-5763.c, rxn24113; EC 2.1.1.-
3. S-Adenosyl-homocysteine + H+ + N-dimethylethanolamine => S-Adenosyl-L-methionine + N-monomethylethanolamine
  RXN-5762.c, rxn24112; EC 2.1.1.-

Name of this MetaCyc pathway: choline biosynthesis II
Classes: Choline Biosynthesis; Amine and Polyamine Biosynthesis; Fatty Acid and Lipid Biosynthesis
Contained in: superpathway of choline biosynthesis